Drug: Ginseng (JP19)
KEGG drug D06772
Also called: Powdered ginseng (JP19)

## Properties
Source: Panax ginseng
Component: Ginsenoside Re, Ginsenoside Rf, Sesquiterpene, Choline, (Nucleoside | Oxalodiaminopropionic acid), Lignan, Pyroglutamic acid, Acetylene derivative

## Efficacy
Analeptic, Stomachic

## Classification
Therapeutic category of drugs in Japan > 5  Crude drugs and Chinese medicine formulations > 51  Crude drugs > 510  Crude drugs > 5100  Crude drugs
Classification of Japanese OTC drugs > Nourishing tonics and health supplements > 47 Medicinal wine
Risk category of Japanese OTC drugs > Third-class OTC drugs > Crude drugs > Ginseng
Traditional Chinese Medicine in Japan > Crude drugs > Stomachic and antidiarrheal drugs > Stomachic and antidiarrheal drugs
Traditional Chinese Medicine in Japan > Crude drugs > Drugs for Qi > Drugs for replenishing Qi
Crude drugs > Dicot plants: asterids > Araliaceae (ginseng family)
Drugs listed in the Japanese Pharmacopoeia > Crude drugs

## Comment
Araliaceae (ginseng family) Asian ginseng root
Therapeutic category: 5100
Product: D06772<JP>

## Cross-references
PubChem: 47208423
